MetaCyc pathway: toluene degradation to benzoate

4 reactions in ModelSEED biochemistry, ordered through shared intermediates.

1. rxn01852 | TOLUENE-SIDE-CHAIN-MONOOXYGENASE-RXN.c | NADH + O2 + H+ + Toluol => H2O + NAD + Phenylcarbinol | EC 1.14.13.-, 1.14.15.-
2. rxn01293 | Aromatic alcohol:NAD+ oxidoreductase | NAD + Phenylcarbinol <=> NADH + H+ + Benzaldehyde | EC 1.1.1.90; dG'0 2.4 +/- 1.1 kcal/mol (openTECR)
3. rxn01032 | Benzaldehyde:NAD+ oxidoreductase | H2O + NAD + Benzaldehyde => NADH + 2 H+ + Benzoate | EC 1.2.1.28, 1.2.1.29; dG'0 -8.2 +/- 0.4 kcal/mol (eQuilibrator)
4. rxn42662 | unnamed reaction | O2 + 2 H+ + Toluol + 2 Reduced-ferredoxins <=> H2O + Phenylcarbinol + 2 Oxidized-ferredoxins

Classes: Toluene Degradation; Aromatic Compound Degradation; Degradation/Utilization/Assimilation

Contained in: toluene degradation IV (aerobic) (via catechol); superpathway of aerobic toluene degradation